Pathway: isopentenyl diphosphate biosynthesis via DXP pathway
Organism: Salmonella schwarzengrund (strain CVM19633)

Class: Isoprenoid biosynthesis

Sub-pathway: isopentenyl diphosphate from 1-deoxy-D-xylulose 5-phosphate
Step 2 of 6: 2-C-methyl-D-erythritol 4-phosphate cytidylyltransferase, gene ispD (SeSA_A3081), UniProt B4TTW1, EC 2.7.7.60
  2-C-methyl-D-erythritol 4-phosphate + CTP + H(+) = 4-CDP-2-C-methyl-D-erythritol + diphosphate [RHEA:13429]
  Function: Catalyzes the formation of 4-diphosphocytidyl-2-C-methyl-D-erythritol from CTP and 2-C-methyl-D-erythritol 4-phosphate (MEP).
  Evidence for the pathway: by sequence model
Step 3 of 6: 4-diphosphocytidyl-2-C-methyl-D-erythritol kinase, gene ispE (SeSA_A1917), UniProt B4TXU6, EC 2.7.1.148
  4-CDP-2-C-methyl-D-erythritol + ATP = 4-CDP-2-C-methyl-D-erythritol 2-phosphate + ADP + H(+) [RHEA:18437]
  Function: Catalyzes the phosphorylation of the position 2 hydroxy group of 4-diphosphocytidyl-2C-methyl-D-erythritol.
  Evidence for the pathway: by sequence model
Step 4 of 6: 2-C-methyl-D-erythritol 2,4-cyclodiphosphate synthase, gene ispF (SeSA_A3080), UniProt B4TTW0, EC 4.6.1.12
  4-CDP-2-C-methyl-D-erythritol 2-phosphate = 2-C-methyl-D-erythritol 2,4-cyclic diphosphate + CMP [RHEA:23864]
  Cofactors: a divalent metal cation
  Evidence for the pathway: by sequence model
Step 5 of 6: 4-hydroxy-3-methylbut-2-en-1-yl diphosphate synthase (flavodoxin), gene ispG (SeSA_A2762), UniProt B4TR95, EC 1.17.7.3
  (2E)-4-hydroxy-3-methylbut-2-enyl diphosphate + oxidized [flavodoxin] + H2O + 2 H(+) = 2-C-methyl-D-erythritol 2,4-cyclic diphosphate + reduced [flavodoxin] [RHEA:43604]
  Cofactors: [4Fe-4S] cluster
  Evidence for the pathway: by sequence model
Step 6 of 6: 4-hydroxy-3-methylbut-2-enyl diphosphate reductase, gene ispH (SeSA_A0054), UniProt B4TWP0, EC 1.17.7.4
  isopentenyl diphosphate + 2 oxidized [2Fe-2S]-[ferredoxin] + H2O = (2E)-4-hydroxy-3-methylbut-2-enyl diphosphate + 2 reduced [2Fe-2S]-[ferredoxin] + 2 H(+) [RHEA:24488]
  dimethylallyl diphosphate + 2 oxidized [2Fe-2S]-[ferredoxin] + H2O = (2E)-4-hydroxy-3-methylbut-2-enyl diphosphate + 2 reduced [2Fe-2S]-[ferredoxin] + 2 H(+) [RHEA:24825]
  Cofactors: [4Fe-4S] cluster
  Function: Catalyzes the conversion of 1-hydroxy-2-methyl-2-(E)-butenyl 4-diphosphate (HMBPP) into a mixture of isopentenyl diphosphate (IPP) and dimethylallyl diphosphate (DMAPP). Acts in the terminal step of the DOXP/MEP pathway for isoprenoid precursor biosynthesis.
  Evidence for the pathway: by sequence model
